Target: ZNF560
Organism: Homo sapiens
Identifier: Q96MR9
Protein name: Zinc finger protein 560

Regulation collected from pathway and interaction resources:
- E2F4 (Transcription factor E2F4) regulates transcription of ZNF560 [HTRIdb; PMID 17531812]

Intercellular roles and location: intracellular